Levonordefrin Drug Metabolism Action Pathway (PW145748)

Organism: Homo sapiens
Category: Drug Action

Compounds and other labels in the diagram
Levonordefrin